acetylbritannilatone
organism not stated, Comparative Toxicogenomics Database, MeSH C487680

Acetylbritannilatone analog results in increased phosphorylation of protein:
- BCL2 (PMID 27262408)

Effects on cell and tissue processes:
- acetylbritannilatone analog results in increased apoptotic process (PMID 27262408)
